Triosephosphate isomerase (gene TPIA, UniProt A6KXL2, HMDBP13285); also called TIM, TPI, Triose-phosphate isomerase

Organism: Phocaeicola vulgatus ATCC 8482
EC: 5.3.1.1
Specific function: Involved in the gluconeogenesis. Catalyzes stereospecifically the conversion of dihydroxyacetone phosphate (DHAP) to D-glyceraldehyde-3-phosphate (G3P).
Domains: TIM (PF00121)

Reactions:
Glyceraldehyde 3-phosphate = Dihydroxyacetone phosphate (experimental data; R01015)

Pathways:
Biosynthesis of amino acids (map01230); Biosynthesis of secondary metabolites (map01110); Carbon metabolism (map01200); Fructose and mannose metabolism (map00051); gluconeogenesis; glycolysis; Glycolysis / Gluconeogenesis (map00010); Inositol phosphate metabolism (map00562); Microbial metabolism in diverse environments (map01120)

Gene Ontology:
Biological process: gluconeogenesis; glycolysis
Cellular component: cytoplasm
Molecular function: triose-phosphate isomerase activity

References:
PMID 17579514